# Cyp2e1 (cytochrome P450, family 2, subfamily e, polypeptide 1)

Organism: Mus musculus
Source: PhosphoSitePlus regulatory sites

Modified sites with a known effect (1):
- R379 methylation: ATRDTVFrGYVIPKG | function: protein degradation | note: me-CYP2E1 is reduced in Mat1a KO liver mitochondria; down-regulation of CYP2E1 protein level requires R379 methylation | PMID 31077594

Protein type: EC 1.14.13.n7; Endoplasmic reticulum; Lipid Metabolism - arachidonic acid; Lipid Metabolism - linoleic acid; Mitochondrial; Oxidoreductase; Xenobiotic Metabolism - drug metabolism - cytochrome P450; Xenobiotic Metabolism - metabolism by cytochrome P450
UniProt: Q05421
